Ligand: JAK inhibitor 17b
Type: synthetic organic

Targets:
Janus kinase 1 [JAK1] (inhibitor, inhibition; pIC50 6.9; human; PMID 30460842)
Janus kinase 2 [JAK2] (inhibitor, inhibition; pIC50 8.4; human; PMID 30460842)
Janus kinase 3 [JAK3] (inhibitor, inhibition; pIC50 8.8; human; PMID 30460842)
tyrosine kinase 2 [TYK2] (inhibitor, inhibition; pIC50 7.4; human; PMID 30460842)